Compound: Mycinamicin I
KEGG compound C18845

Properties
  Formula: C37H61NO12
  Exact mass: 711.4194
  Mol weight: 711.8797

Reactions
  Mycinamicin IV + NADPH + Oxygen + H+ <=> Mycinamicin I + NADP+ + H2O (R10879, EC 1.14.13.-)

Classification
  Lipids > PK  Polyketides > PK04 Macrolides and lactone polyketides

Cross-references
  CAS: 73665-15-3
  PubChem: 124489519
  ChEBI: 82006
  KNApSAcK: C00018281
  PDB-CCD: QU2[PDBj]
